Caption: Hierarchical QS network in P. aeruginosa and regulation of virulence factors. (A) So far, four pathways including Las, Rhl, Pqs, and IQS have been understood as mediating QS responses in P. aeruginosa while LasR resides at the top of the cascade. In response to specific stimuli/stress, each pathway synthesizes cognate autoinducers (AIs) [HSL(3-oxo-C12-homoserine lactone)], BHL (N-butyrylhomoserine lactone or C4-HSL), PQS (2-heptyl-3-hydroxy-4-quinolone) and IQS [2-(2-hydroxyphenyl)-thiazole-4-carbaldehyde (aeruginaldehyde)]. Export and import of HSL, BHL, and PQS is mediated by the efflux pumps MexAB-OprM/MexEF-OprN, free diffusion and membrane vesicles, respectively. Question mark indicates unknown pathway of IQS transportation. As fine-tuned individual circuits, but interconnected (dashed lines), transcriptional factors (i.e., LasR, RhlR, and PqsR) are activated by AIs for upregulating expression of cognate AI synthases (respectively, LasI, RhlI, PqsABCDH) as well as others such as virulence factor genes. The IQS pathway remains unraveled and the IQS receptor is still unknown. Various secretion systems mainly type 1 and 2 secretion systems (T1SS/T2SS) and also PvdRT-OpmQ efflux pump mediate the secretion of virulence factors. (B) QS initiates upon cumulative production of AIs (small colorful circles) by increasing cell density and results in collective responses. AprA, alkaline protease; Pyd, pyoverdine; PLC, phospholipase C; Tox, toxin A; LasA, LasA elastase; LasB, LasB elastase; HCN, hydrogen cyanide; Pyo, pyocyanin; Rhld, rhamnolipids; Lec A, lectin A; CM, cytoplasmic membrane; OM, outer membrane.
Paper: Pseudomonas aeruginosa Lifestyle: A Paradigm for Adaptation, Survival, and Persistence. M. Fata Moradali, et al. Front Cell Infect Microbiol. 2017;7:39. PMC5310132, F1
Pathway figure: Hierarchical QS network in P
